glycogen phosphorylase/synthase
KEGG ortholog K16153
EC: 2.4.1.1, 2.4.1.11

Reactions catalysed
  UDP-glucose + Amylose <=> UDP + Amylose (R00292)
  Starch + Orthophosphate <=> Amylose + D-Glucose 1-phosphate (R02111)

Pathways
  Starch and sucrose metabolism (map00500)
  Metabolic pathways (map01100)
  Biosynthesis of secondary metabolites (map01110)

Modules
  Glycogen biosynthesis, glucose-1P => glycogen/starch (M00854)
  Glycogen degradation, glycogen => glucose-6P (M00855)

Functional classification
  KEGG Orthology (KO) > Brite Hierarchies > Protein families: metabolism > Glycosyltransferases
  Enzymes > 2. Transferases > 2.4  Glycosyltransferases > 2.4.1  Hexosyltransferases > 2.4.1.1  glycogen phosphorylase
  Enzymes > 2. Transferases > 2.4  Glycosyltransferases > 2.4.1  Hexosyltransferases > 2.4.1.11  glycogen(starch) synthase
  Glycosyltransferases > Polysaccharide > Storage polysaccharide

Cross-references
  GO: 0008184 0004373
  CAZy: GT3 GT35
